# L-alanine exporter
KEGG ortholog K28156
Symbol: alaE

## Genes in model organisms
* Escherichia coli K-12 MG1655: alaE
